Reaction: H2O + N-Succinyl-L-valine <-> L-Valine + Succinate (SABIO-RK)

Geobacillus kaustophilus: In linear amides (EC 3.5.1), GK0924 (Q5L1H1). Source: Evolution of enzymatic activities in the enolase superfamily: N-succinylamino acid racemase and a new pathway for the irreversible conversion of D- to L-amino acids (PMID 16584181).
  - H2O + N-Succinyl-L-valine => Succinate + L-Valine; recombinant; pH 7.4, 25 °C; kcat/Km(N-Succinyl-L-valine) 4.4e+04 ± 1e+04 M^-1 s^-1, Km(N-Succinyl-L-valine) 0.05 ± 0.011 M, kcat 2.2 ± 0.1 s^-1